Automatic matches of the figure's words to Homo sapiens gene names (unchecked): CAMP

Caption: Pathogenesis of ADPKD. In ADPKD, polycystin deficiency leads to downregulation of intracellular calcium signaling, which releases the inhibition of the mTOR and NF-κB pathways, driving cystic epithelial cell proliferation and hypersecretion, and triggering basement membrane degradation and abnormal ECM deposition (including laminin 5 disorder). These changes recruit and polarize M2 macrophages, which further deteriorate the interstitial environment through pro-fibrotic effects, ultimately constituting a self-sustaining malignant cycle that drives the occurrence, expansion, and progression of renal cysts
Paper: Advances in the Treatment of Autosomal Dominant Polycystic Kidney Disease and Novel Therapeutic Targets. Wenzheng Zhang, et al. Curr Issues Mol Biol. 2026 May;48(5). PMC13204410, F1
Pathway figure: Pathogenesis of ADPKD
